Category: Cardiac Arrhythmia
Organism: Homo sapiens
Source: DisGeNet, disease

Members (19):
ACE, AGT, AVP, CACNA1C, CNNM2, EDN1, ESR2, GJA1, GYG1, HTR4, KCNH2, KCNJ2, KNG1, OPRK1, OPRL1, PPP1R1A, PTGS2, SGO1, TRH